otolith mineralization regulated by cep290, coch Drer
GO-CAM causal activity model. Organism: Danio rerio.

Activities in causal order:
1. activity of cep290 [mutant phenotype: PMID 34244442]
   occurs in: posterior macula [PMID 34244442]
   is causally upstream of or within step 2 (coch otolith mineralization) [mutant phenotype: PMID 34244442]

2. otolith mineralization, enabled by coch [mutant phenotype: PMID 34244442]
   occurs in: lapillus [PMID 34244442]

Gene products: cep290, coch